Pathway figure: Research on the drought tolerance mechanism of Pennisetum glaucum (L.) in the root during the seedling stage
Paper: Research on the drought tolerance mechanism of Pennisetum glaucum (L.) in the root during the seedling stage. Ailing Zhang, et al. BMC Genomics. 2021;22:568. PMC8305952, F5

Caption: ABA signaling transduction pathway. Heatmaps represent the log2(FC) of genes at the corresponding time points
